hspb12 (ZFIN:ZDB-GENE-030131-2741)
GO-CAM causal activity model. Organism: Danio rerio.

Annotated activities:
- hspb12 acts causally upstream of or within determination of heart left/right asymmetry [mutant phenotype: PMID 24140541]
- hspb12 acts causally upstream of or within determination of digestive tract left/right asymmetry [mutant phenotype: PMID 24140541]
- hspb12 acts causally upstream of or within left/right pattern formation [mutant phenotype: PMID 24140541]